EC 2.7.1.40: pyruvate kinase (BRENDA) (part 9 of 17)
Reaction: ATP + pyruvate = ADP + phosphoenolpyruvate

Protein in Mus musculus: studied in [Ibsen 1981, Kayne 1973, Hoshino 2007, Derks 2008, Mazurek 2008, Zhang 2010, Spoden 2009a, Oka 2008, Lee 2008b, David 2010, Mazurek 2012]; erythrocyte-specific pyruvate kinase gene PKLR [Min-Oo 2007]; Pkm (P52480) [Gehrig 2017]
Natural substrates and products in Mus musculus: ADP + phosphoenolpyruvate -> ATP + pyruvate [Oka 2008]; ATP + prothymosin alpha -> ADP + phospho-prothymosin alpha (in normal murine lymphocytes and in tumor cells M2-PK phosphorylates prothymosin alpha on a threonine) [Mazurek 2012]; ATP + pyruvate <=> ADP + phosphoenolpyruvate [Mazurek 2012]
Substrates and products in Mus musculus: ADP + phosphoenolpyruvate -> ATP + pyruvate [Ibsen 1981, Kayne 1973, Hoshino 2007, Mazurek 2008, Zhang 2010, Spoden 2009a, Lee 2008b, David 2010]; specificity overview [Kayne 1973]; ATP + prothymosin alpha -> ADP + phospho-prothymosin alpha (ProTalpha kinase activity) [Mazurek 2012]
Cofactors in Mus musculus: ADP [Hoshino 2007, Mazurek 2008, Zhang 2010, Spoden 2009a, Oka 2008, Lee 2008b, David 2010, Mazurek 2012]; ATP [Mazurek 2012]
Metals and ions in Mus musculus: Mg2+ [Ibsen 1981]; Mg2+ (required) [Mazurek 2012, Gehrig 2017]
Activators (+) in Mus musculus: D-fructose 1,6-diphosphate (activation) [Ibsen 1981]; A-Raf [Mazurek 2008]; D-fructose 1,6-bisphosphate [Mazurek 2008]; D-fructose 1,6-bisphosphate (induces an association of two inactive dimers to the active tetrameric form. M2-PK showing ProTalpha kinase activity is a trimeric association and possesses no observable pyruvate kinase activity. This association can be shifted by fructose 1,6-P2 to the tetrameric form which results in a reduction of ProTalpha-kinase activity) [Mazurek 2012]; fructose 1,6-bisphosphate (FBP, molecular dynamics simulations identify conformational changes in PKM2 associated with FBP binding) [Gehrig 2017]
Inhibitors (-) in Mus musculus: 2-tetradecylglycidic acid (in mice treated with 2-tetradecylglycidic acid, hepatic pyruvate kinase mRNA levels are significantly decreased, whereas pyruvate dehydrogenase kinase isozyme 4 expression is 30fold increased) [Derks 2008]; L-Ala [Mazurek 2008]; peptide aptamer 9 [Spoden 2009a]
KM in Mus musculus: kinetic parameters [Ibsen 1981, Kayne 1973]; kinetics overview [Kayne 1973]
Specific activity in Mus musculus: 380 µmol/min/mg (M-type isozyme) [Ibsen 1981]; 397.5 µmol/min/mg (K-type isozyme) [Ibsen 1981]
Function in Mus musculus: physiological function (suppressor of cytokine signaling 3 interacts with M2-PK to decrease ATP production causing dendritic cell dysfunction) [Zhang 2010]; malfunction (M2-PK inhibition rescues cells from glucose starvation-induced apoptotic cell death by increasing the metabolic activity) [Spoden 2009a]; physiological function (M2-PK is a metabolic sensor which regulates cell proliferation, cell growth and apoptotic cell death in a glucose supply-dependent manner) [Spoden 2009a]; malfunction (the pyruvate kinase-deficient co-isogenic mouse strain CBAPk-1slc is protected against Babesia rodhaini infection) [Oka 2008]; physiological function (Oct-4-mediated transcriptional activity is positively regulated by PKM2) [Lee 2008b]; metabolism (the embryonic pyruvate kinase isoform PKM2 is almost universally re-expressed in cancer and promotes aerobic glycolysis, whereas the adult isoform PKM1 promotes oxidative phosphorylation) [David 2010]; physiological function (pyruvate kinase is a glycolytic enzyme catalyzing the ATP regenerating dephosphorylation of phosphoenolpyruvate to pyruvate. Pyruvate kinase is responsible for net ATP production within the glycolytic sequence. Besides its role as glycolytic enzyme M2-PK may also function as protein kinase) [Mazurek 2012]; malfunction (aberrant growth factor signalling and oxidative stress inhibit PKM2, which results in the diversion of glucose carbons into anabolic and redox regulating pathways that are essential for cell growth and survival. Proliferating PKM2-null tumour cells have no detectable PK expression, which likely reflects an adaptation that suppresses expression of PKM1 in these tumours. Consistent with a negative role of high PK activity in tumour growth, both exogenous expression of PKM1 or pharmacological activators that overcome endogenous PKM2-inhibiting mechanisms impede tumour growth by increasing cellular PK activity, effectively rendering endogenous PKM2 into a PKM1-like enzyme) [Gehrig 2017]; physiological function (various intracellular mechanisms in cancer cells maintain PKM2 in a low-activity monomeric state and forced stabilisation of tetrameric PKM2 increases its enzymatic activity thereby impeding cell proliferation) [Gehrig 2017]
Expression in Mus musculus: down-regulated (tumor-associated dendritic cells with higher levels of SOCS3 have reduced M2-PK activity) [Zhang 2010]
Localisation in Mus musculus: cytosol [Ibsen 1981]; nucleus [Hoshino 2007]; cytoplasm (the majority of PKM2 protein localizes to the cytoplasm, especially in the perinuclear region) [Lee 2008b]
Source tissue in Mus musculus: muscle (skeletal) [Ibsen 1981, Kayne 1973]; muscle (type M-isozyme) [Ibsen 1981]; spleen (K-type isozyme) [Ibsen 1981]; ascites tumor cell (Ehrlich and Yoshida) [Kayne 1973]; hematopoietic cell line [Hoshino 2007]; fibroblast [Mazurek 2008]; NIH-3T3 cell [Mazurek 2008, Spoden 2009a]; embryonic stem cell [Lee 2008b]; M2-PK is specifically expressed in proliferating cells, such as embryonic stem cells, embryonic carcinoma cells, as well as cancer cells [Lee 2008b]; astrocytoma cell (low-grade astrocytoma) [David 2010]; brain [David 2010]; C2C12 cell [David 2010]; glioblastoma multiforme cell [David 2010]; pilocytic astrocytoma cell [David 2010]; lymphocyte [Mazurek 2012]; M2-type pyruvate kinase isoenzyme is expressed in different differentiated cells and tissues as well as in all proliferating cells [Mazurek 2012]; muscle [Gehrig 2017]
Variants in Mus musculus: G338D (loss-of-function mutation in the erythrocyte-specific pyruvate kinase gene resulting in hemolytic anemia with dramatic reduction in the half-life of eryhtrocytes. Mice carrying the mutation are highly resistant to infection with Plasmodium chabaudi. Mutation G338D has more severe effects on pyruvate kinase as well as higher protection against malaria infection than less severe mutation I90N) [Min-Oo 2007]; I90N (loss-of-function mutation in the reythrocyte-specific pyruvate kinase gene, protective against blood-stage malaria. Mutation G338D has more severe effects on pyruvate kinase as well as higher protection against malaria infection than less severe mutation I90N) [Min-Oo 2007]; molecular dynamics simulations are used to guide the design of mPKM2 internal light/oxygen/voltage-sensitive domain 2 (LOV2) fusion at position D24 (PiL[D24]), resulting in an engineered pyruvate kinase M2 (PKM2) variant that harbours an insertion of the light-sensing LOV2 domain from Avena Sativa within a region implicated in allosteric regulation by fructose 1,6-bisphosphate (FBP). The LOV2 photoreaction is preserved in the PiL[D24] chimera and causes secondary structure changes that are associated with a 30% decrease in the Km of the enzyme for phosphoenolpyruvate resulting in increased pyruvate kinase activity after light exposure. Importantly, this change in activity is reversible upon light withdrawal. Expression of PiL[D24] in cells leads to light-induced increase in labelling of pyruvate from glucose. Light induces a reversible increase in the enzymatic activity of purified PiL[D24]. Steady-state Michaelis-Menten kinetic parameters for PiL[D24] under dark and lit conditions determined by NMR spectroscopy at 21°C [Gehrig 2017]
Subunits in Mus musculus: tetramer (4 * 59500, K4-type isozyme, SDS-PAGE) [Ibsen 1981]; tetramer (4 * 58600, M4-type isozyme, SDS-PAGE) [Ibsen 1981]; structure overview [Kayne 1973]; tetramer [Kayne 1973]; homotetramer [Mazurek 2008]; dimer or tetramer (PKM2 can switch between a highly active tetrameric and an inactive dimeric form) [Spoden 2009a]; dimer (nearly inactive dimeric form) [Mazurek 2012]; tetramer (highly active tetrameric form) [Mazurek 2012]; trimer (M2-PK showing ProTalpha kinase activity is a trimeric association and possesses no observable pyruvate kinase activity) [Mazurek 2012]
Molecular weight in Mus musculus: amino acid composition [Ibsen 1981]; 58600 Da (4 * 58600, M4-type isozyme, SDS-PAGE) [Ibsen 1981]; 59500 Da (4 * 59500, K4-type isozyme, SDS-PAGE) [Ibsen 1981]; 220000 Da (M4-type isozyme, glycerol density gradient sedimentation) [Ibsen 1981]; 225500 Da (M4-type isozyme, PAGE) [Ibsen 1981]; 230000 Da (K4-type isozyme, glycerol density gradient sedimentation, PAGE) [Ibsen 1981]; 238000 Da (K4-type isozyme, gel filtration) [Ibsen 1981]; overview [Kayne 1973]; 62000 Da (SDS-PAGE) [Lee 2008b]
pI in Mus musculus: 6.2 (K4-type isozyme, isoelectric focusing) [Ibsen 1981]; 7.3-7.4 (M4-type isozyme, isoelectric focusing) [Ibsen 1981]
Purification in Mus musculus: K4- and M4-isozymes and a hybrid form [Ibsen 1981]; partially purified enzyme preparations from various organisms: overview [Kayne 1973]
Application in Mus musculus: medicine (correlation betwen severity of pyruvate kinase-deficiency and extent of protection against malaria) [Min-Oo 2007]; medicine (acute pharmacological inhibiton of mitochondrial fatty acid oxidation using 2-tetradecylglcidic acid has no effect on endogenous glucose production and only a marginal effect on de novo glucose 6-phosphate synthesis) [Derks 2008]
Names used in Mus musculus: M2-PK (M2 isoform of pyruvate kinase) [Hoshino 2007]; Pklr [Min-Oo 2007]; M2-PK [Mazurek 2008, Zhang 2010, Spoden 2009a, Lee 2008b, Mazurek 2012]; pyruvate kinase type M2 [Mazurek 2008]; pyruvate kinase M2 [Zhang 2010, Mazurek 2012]; PKM2 [Spoden 2009a, Lee 2008b, Mazurek 2012]; pyruvate kinase isoenzyme M2 [Spoden 2009a]; pyruvate kinase isozyme type M2 [Lee 2008b]; PKM1 (adult pyruvate kinase isoform) [David 2010]; PKM2 (embryonic pyruvate kinase isoform) [David 2010]; mPKM2 [Gehrig 2017]

Protein in Monoraphidium minutum: green alga [Lin 1989a]; studied in [Lin 1989b, Knowles 1989, Ambasht 2002]
Reaction and mechanism in Monoraphidium minutum: ATP + pyruvate = ADP + phosphoenolpyruvate (mechanism) [Ambasht 2002]
Natural substrates and products in Monoraphidium minutum: ADP + phosphoenolpyruvate -> ATP + pyruvate (physiological role) [Ambasht 2002]
Substrates and products in Monoraphidium minutum: ADP + phosphoenolpyruvate => ATP + pyruvate [Lin 1989a]; ADP + phosphoenolpyruvate -> ATP + pyruvate (best nucleoside diphosphate substrate) [Lin 1989b]; CDP + phosphoenolpyruvate -> CTP + pyruvate (less effective than ADP) [Lin 1989b]; CDP + phosphoenolpyruvate -> CTP + pyruvate (reaction with PKp-isozyme at 30%, with PKc-isozyme at 12% the rate of ADP) [Lin 1989b]; GDP + phosphoenolpyruvate -> GTP + pyruvate (less effective than ADP) [Lin 1989b]; GDP + phosphoenolpyruvate -> GTP + pyruvate (reaction for PKc-isozyme at 71%, for PKp-isozyme at 39% the rate of ADP) [Lin 1989b]; IDP + phosphoenolpyruvate -> ITP + pyruvate (less effective than ADP) [Lin 1989b]; IDP + phosphoenolpyruvate -> ITP + pyruvate (reaction with PKp-isozyme at 20%, with PKc-isozyme at 89% the rate of ADP) [Lin 1989b]; UDP + phosphoenolpyruvate -> UTP + pyruvate (reaction at about 70% the rate of ADP, PKc-isozyme) [Lin 1989b]; UDP + phosphoenolpyruvate -> UTP + pyruvate (less effective than ADP) [Lin 1989b]; UDP + phosphoenolpyruvate -> UTP + pyruvate (reaction at about 31% the rate of ADP, PKp-isozyme) [Lin 1989b]; ADP + phosphoenolpyruvate -> ATP + pyruvate [Knowles 1989, Ambasht 2002]
Metals and ions in Monoraphidium minutum: K+ [Lin 1989a, Lin 1989b, Ambasht 2002]; Mg2+ [Lin 1989a, Lin 1989b]; divalent cation (requirement) [Lin 1989b]; divalent cation (requires both a divalent and a monovalent cation) [Lin 1989b]; Mn2+ (requirement) [Lin 1989b]; Mn2+ (can partially replace Mg2+) [Lin 1989b]; monovalent cation (requirement) [Lin 1989b]; monovalent cation (requires both a divalent and a monovalent cation) [Lin 1989b]; NH4+ (requirement) [Lin 1989b]; NH4+ (can replace K+) [Lin 1989b]; overview [Ambasht 2002]
Activators (+) in Monoraphidium minutum: asparagine (activation) [Lin 1989b]; asparagine (kinetics) [Lin 1989b]; D-glucose 1-phosphate (slight activation, not isozyme PKp) [Lin 1989b]; D-glucose 6-phosphate (activation) [Lin 1989b]; D-glucose 6-phosphate (not: isozyme PKp) [Lin 1989b]; dihydroxyacetone phosphate (activation) [Lin 1989b]; dihydroxyacetone phosphate (kinetics) [Lin 1989b]; isoleucine (slight activation, kinetics) [Lin 1989b]
Inhibitors (-) in Monoraphidium minutum: N-ethylmaleimide (isozyme PK1 is more sensitive than PK2) [Lin 1989a]; 2,3-diphosphoglycerate [Lin 1989b]; 2-phosphoglycerate (only isozyme PKp, not PKc) [Lin 1989b]; 3-phosphoglycerate [Lin 1989b]; aspartate (only isozyme PKp, not PKc) [Lin 1989b]; ATP (MgATP2-) [Lin 1989b]; citrate [Lin 1989b]; D-ribose 5-phosphate (only isozyme PKp, not PKc) [Lin 1989b]; D-ribulose 1,5-bisphosphate (isozyme PKp, not PKc) [Lin 1989b]; fructose 1,6-diphosphate [Lin 1989b]; glucose 6-phosphate (only isozyme PKp, not PKc) [Lin 1989b]; isocitrate (only isozyme PKp, not PKc) [Lin 1989b]; malate (only isozyme PKp, not PKc) [Lin 1989b]; MgATP2- [Lin 1989b]; oxalate [Lin 1989b]; phosphate [Lin 1989b]; Phosphoglycolate (only isozyme PKp, not PKc) [Lin 1989b]; tyrosine [Lin 1989b]
KM in Monoraphidium minutum: 0.03-0.05 mM for ADP (PKc-isozyme) [Lin 1989b]; 0.049-0.1 mM for IDP (cosubstrate phosphoenolpyruvate) [Lin 1989b]; 0.049-0.1 mM for IDP (isozyme PKc) [Lin 1989b]; 0.18 mM for phosphoenolpyruvate (isozyme PKp) [Lin 1989b]; 0.2-0.35 mM for ADP (PKp-isozyme) [Lin 1989b]; assay and kinetics overview [Ambasht 2002]
Specific activity in Monoraphidium minutum: 218 µmol/min/mg (isozyme PKp) [Knowles 1989]
Localisation in Monoraphidium minutum: cytosol (2 isozymes: a cytosolic and a plastid one) [Lin 1989a, Lin 1989b]; chloroplast (2 isozymes: a cytosolic and a chloroplastid one) [Lin 1989b, Knowles 1989]
Source tissue in Monoraphidium minutum: cell culture [Lin 1989a, Lin 1989b, Knowles 1989]
Subunits in Monoraphidium minutum: decamer (10 * 57000, isozyme PK2, SDS-PAGE) [Lin 1989a]; monomer (1 * 210000, isozyme PKp, SDS-PAGE) [Knowles 1989]; overview [Ambasht 2002]
Molecular weight in Monoraphidium minutum: 57000 Da (10 * 57000, isozyme PK2, SDS-PAGE) [Lin 1989a]; 240000 Da (isozyme PK1) [Lin 1989a]; 590000 Da (isozyme PK1) [Lin 1989a]; 210000 Da (1 * 210000, isozyme PKp, SDS-PAGE) [Knowles 1989]; 235000 Da (isozyme PKp, FPLC gel filtration) [Knowles 1989]
pH optimum in Monoraphidium minutum: 6.5 (isozyme PKp) [Lin 1989b]; 7 (isozyme PKc) [Lin 1989b]
pH range in Monoraphidium minutum: 5.2-8 (isozyme PKp, about half-maximal activity at pH 5.2 and pH 8) [Lin 1989b]; 5.9-8.2 (isozyme PKc, about half-maximal activity at pH 5.9 and pH 8.2) [Lin 1989b]
Temperature optimum in Monoraphidium minutum: 25 °C (assay at) [Lin 1989a, Lin 1989b]; 30 °C (assay at) [Knowles 1989]
Thermal stability in Monoraphidium minutum: 50 °C (3 min, isozyme PK1: 34% loss of activity, isozyme PK2: stable) [Lin 1989a]; 60 °C (3 min, 26% loss of activity, isozyme PK2) [Lin 1989a]
Storage in Monoraphidium minutum: -80°C, frozen with liquid N2, several months [Lin 1989a]
Purification in Monoraphidium minutum: 2 immunologically unrelated isoforms, PK1 and 2, separable by anion exchange chromatography [Lin 1989a]; partial [Lin 1989a]; isozyme PKp [Knowles 1989]; overview [Ambasht 2002]

Protein in Saccharomyces cerevisiae: Budweiser baker's yeast [Aust 1975]; studied in [Baysdorfer 1984, Kayne 1973, Susan-Resiga 2003, Susan-Resiga 2004, Portela 2006, Gruening 2011, Kim 2016]; isoform Pyk2p [Boles 1997]; diverse strains, overview. Gene CDC19, i.e. HTG2 [Benjaphokee 2012]
Natural substrates and products in Saccharomyces cerevisiae: ADP + phosphoenolpyruvate -> ATP + pyruvate (allosteric enzyme) [Aust 1975]; ATP + pyruvate -> ADP + phosphoenolpyruvate [Gruening 2011, Kim 2016]
Substrates and products in Saccharomyces cerevisiae: ADP + phosphoenolpyruvate -> ATP + pyruvate [Aust 1975, Baysdorfer 1984, Kayne 1973, Susan-Resiga 2003, Susan-Resiga 2004, Portela 2006]; IDP + phosphoenolpyruvate -> ITP + pyruvate [Aust 1975]; specificity overview [Kayne 1973]; pyruvate kinase is a substrate of protein kinase A [Portela 2006]
Cofactors in Saccharomyces cerevisiae: ADP [Portela 2006]; ATP [Gruening 2011]
Metals and ions in Saccharomyces cerevisiae: K+ (requirement) [Aust 1975]; K+ (Km-value: 50 mM in the presence of fructose diphosphate) [Aust 1975]; Mg2+ (requirement) [Aust 1975]; Mg2+ (Km-value 2 mM in the presence of fructose diphosphate) [Aust 1975]; K+ [Baysdorfer 1984]; Mg2+ [Baysdorfer 1984]; K+ (wild-type enzyme and the three mutant enzymes T298S, T298C and T298A show no measurable activity in the presence of K+ or Tl+) [Susan-Resiga 2003]; Tl+ (wild-type enzyme and the three mutant enzymes T298S, T298C and T298A show no measurable activity in the presence of K+ or Tl+. Tl+ can activate wild-type enzyme to 85% the activity in the presence of K+. With T298S, T298, and T298A, Tl+ is 1.2-1.8fold better activator than is K+ based on the measured turnover number values) [Susan-Resiga 2003]; Mn2+ (Mn2+-activated T298C behaves like Mn2+-activated wild type enzyme with a Vmax that is 20% of that for the wild type enzyme with or without D-fructose-1,6-bisphosphate) [Susan-Resiga 2004]; Mg2+ (required) [Gruening 2011]
Activators (+) in Saccharomyces cerevisiae: D-fructose 1,6-diphosphate (isoform Pyk1p: is activated up to 8fold with Km lowered up to 30fold, Pyk2p: activity and Km only marginally affected) [Boles 1997]; fructose 1,6-bisphosphate (mutant enzyme T298C shows no catalytic activity in the absence of the heterotrophic activator) [Susan-Resiga 2004]
KM in Saccharomyces cerevisiae: kinetic parameters [Aust 1975, Baysdorfer 1984, Kayne 1973]; 0.049-0.1 mM for IDP (cosubstrate phosphoenolpyruvate) [Aust 1975]; 0.099 mM for phosphoenolpyruvate (pH 6.2, 30°C) [Aust 1975]; 0.16 mM for ADP (pH 6.2, 30°C) [Aust 1975]; kinetics overview [Kayne 1973]; 0.021 mM for phosphoenolpyruvate (pH 6.2, wild-type enzyme, Mn2+- and fructose 1,6-bisphosphate activated) [Susan-Resiga 2004]; 0.045 mM for phosphoenolpyruvate (pH 6.2, wild-type enzyme, Mn2+-activated) [Susan-Resiga 2004]; 0.066 mM for phosphoenolpyruvate (pH 6.2, mutant enzyme T298C, Mn2+- and fructose 1,6-bisphosphate activated) [Susan-Resiga 2004]; 0.242 mM for phosphoenolpyruvate (pH 6.2, mutant enzyme T298C, Mn2+-activated) [Susan-Resiga 2004]; 0.31 mM for phosphoenolpyruvate (pH 6.2, wild-type enzyme, Mg2+ and fructose 1,6-bisphosphate activated) [Susan-Resiga 2004]; 1.18 mM for phosphoenolpyruvate (pH 6.2, wild-type enzyme, Mg2+-activated) [Susan-Resiga 2004]; 4.43 mM for phosphoenolpyruvate (pH 6.2, mutant enzyme T298C, Mg2+- and fructose 1,6-bisphosphate activated) [Susan-Resiga 2004]
kcat in Saccharomyces cerevisiae: 1.97 s-1 for phosphoenolpyruvate (mutant enzyme T298A, activated be Tl+ and Mn2+) [Susan-Resiga 2003]; 12.2 s-1 for phosphoenolpyruvate (mutant enzyme T298C, activated be Tl+ and Mn2+) [Susan-Resiga 2003]; 21.5 s-1 for phosphoenolpyruvate (mutant enzyme T298S, activated be Tl+ and Mn2+) [Susan-Resiga 2003]; 12.1 s-1 for phosphoenolpyruvate (pH 6.2, mutant enzyme T298C, Mn2+-activated) [Susan-Resiga 2004]; 13.9 s-1 for phosphoenolpyruvate (pH 6.2, mutant enzyme T298C, Mn2+- and fructose 1,6-bisphosphate activated) [Susan-Resiga 2004]; 41.3 s-1 for phosphoenolpyruvate (pH 6.2, mutant enzyme T298C, Mg2+- and fructose 1,6-bisphosphate activated) [Susan-Resiga 2004]; 58.4 s-1 for phosphoenolpyruvate (pH 6.2, wild-type enzyme, Mn2+-activated) [Susan-Resiga 2004]; 66 s-1 for phosphoenolpyruvate (pH 6.2, wild-type enzyme, Mn2+- and fructose 1,6-bisphosphate activated) [Susan-Resiga 2004]; 226 s-1 for phosphoenolpyruvate (pH 6.2, wild-type enzyme, Mg2+ and fructose 1,6-bisphosphate activated) [Susan-Resiga 2004]; 232 s-1 for phosphoenolpyruvate (pH 6.2, wild-type enzyme, Mg2+-activated) [Susan-Resiga 2004]
Specific activity in Saccharomyces cerevisiae: 340 µmol/min/mg (pH 6.2, 30°C) [Aust 1975]; 250 µmol/min/mg [Kayne 1973]
Function in Saccharomyces cerevisiae: physiological function (pyruvate kinase triggers a metabolic feedback loop that controls redox metabolism in respiring cells. Low PYK activity activates yeast respiration, the central metabolism is self-adapting to synchronize redox metabolism when respiration is activated. A metabolic feedback loop is responsible for preventing an increase in reactive oxygen species upon respiration activation. Low PYK enzyme activity causes accumulation of phosphoenolpyruvate, which in turn inhibits triose phosphate isomerase, an enzyme of upper glycolysis. This inhibition of triose phosphate isomerase increases metabolite content of the pentose phosphate pathway, a catabolic pathway closely connected to glycolysis. The PYK-PEP-TPI feedback loop protects cells from ROS-induced damage during respiration, metabolic mechanism, overview) [Gruening 2011]; metabolism (CDC19 or HTG2 is involved in the phenotype of high-temperature growth) [Benjaphokee 2012]
Source tissue in Saccharomyces cerevisiae: cell culture [Kayne 1973]
Variants in Saccharomyces cerevisiae: T298A (mutation of the proton donor, mutant is enzymatically active, with decrease in kcat, Km, altered dissociation constants of ligands) [Susan-Resiga 2003]; T298A (Tl+ can activate wild-type enzyme to 85% the activity in the presence of K+. With T298S, Tl+ is about 1.5fold better activator than is K+ based on the measured turnover number values. Mutation decreases turnover number value upon activation by Tl+ and by K+) [Susan-Resiga 2003]; T298C (Tl+ can activate wild-type enzyme to 85% the activity in the presence of K+. With T298S, Tl+ is about 1.5fold better activator than is K+ based on the measured turnover number values. Mutation decreases turnover number value upon activation by Tl+ and by K+) [Susan-Resiga 2003]; T298S (mutation of the proton donor, mutant is enzymatically active, with decrease in kcat, Km, altered dissociation constants of ligands) [Susan-Resiga 2003]; T298S (Tl+ can activate wild-type enzyme to 85% the activity in the presence of K+. With T298S, Tl+ is about 1.5fold better activator than is K+ based on the measured turnover number values. Mutation decreases turnover number value upon activation by Tl+ and by K+) [Susan-Resiga 2003]; T298C (no catalytic activity in the absence of the heterotrophic activator fructose 1,6-bisphosphate. In the presence of Mg2+ and D-fructose 1,6-bisphosphate, T298C has approximately 20% of the activity of wild-type enzyme. The activator constant for FBP increases by 1 order of magnitude compared to this constant with the wild type enzyme. T298C shows positive cooperativity by D-fructose 1,6-bisphosphate with a Hill coefficient of 2.6. Mn2+-activated T298C behaves like Mn2+-activated wild type enzyme with a Vmax that is 20% of that for the wild type enzyme with or without fructose-1,6-bisphosphate. A pH-rate profile of T298C relative to that for wild type enzyme shows that pKa2 has shifted from 6.4 in wild type to 5.5, indicating that the thiol group elicits an acidic pK shift. Inactivation of both wild type and T298C by iodoacetate elicits a pseudo-first-order loss of activity with T298C being inactivated from 8 to 100 times faster than wild-type enzyme. A pH dependence of the inactivation rate constant for T298C gives a value of pH 8.2, consistent with the pK for a thiol. Changes in fluorescence indicate that the T298C-Mg2+ complex binds PEP, ADP, and both ligands together. This demonstrates that the lack of activity is not due to the loss of substrate binding but to the lack of ability to induce the proper conformational change. The mutation also induces changes in binding of fructose-1,6-bisphosphate to all the relevant complexes. Binding of the metal and binding of phosphoenolpyruvate to the enzyme complexes are also differentially altered. Solvent isotope effects are observed for both wild type and T298C. Proton inventory studies indicate that kcat is affected by a proton from water in the transition state and the effects are metal ion-dependent. The results are consistent with water being the active site proton donor. Active site residue T298 is not critical for activity but plays a role in the activation of the water and affects the pK that modulates catalytic activity) [Susan-Resiga 2004]
Variants in Saccharomyces cerevisiae: S22A (mutant protein activity is decreased by as much as 90% when compared with wild-type, is more active in the absence of fructose 1,6-bisphosphate) [Portela 2006]; T94A (activity similar to the wild type enzyme) [Portela 2006]; construction of Htg- host strains carrying only one htg allele by repeatedly back crossing Htg- segregants from a hybrid between HB8-3A(Htg+) and BY4742(Htg-) to the Htg+ strain (HB8-3A). Three Htg strains with the desired genotype, designated HC1-5D, HE6-8D and HE120-12A, are successfully constructed by the repeated back crossing process, phenotypes, overview. The Htg+ CDC19-C allele leads to an increase in trehalose accumulation under heat stress conditions. Strains containing a single copy of the CDC19-C and CDC19-BY allele in the HE6-8D background exhibit increased trehalose accumulation under heat stress conditions. Nevertheless, replacement with a single copy of CDC19-C in the HE6-8D background does not contribute to a further increase in trehalose accumulation as compared with the HE6-8D strain carrying the Htg- CDC19-BY allele [Benjaphokee 2012]
Subunits in Saccharomyces cerevisiae: tetramer (4 * 50000-52000, SDS-PAGE) [Aust 1975]; structure overview [Kayne 1973]; tetramer [Kayne 1973]
Molecular weight in Saccharomyces cerevisiae: 209400 Da (sedimentation equilibrium method) [Aust 1975]; overview [Kayne 1973]; 54000 Da (SDS-PAGE) [Portela 2006]
Temperature optimum in Saccharomyces cerevisiae: 30 °C (assay at) [Aust 1975]
pI in Saccharomyces cerevisiae: 7.5 (2D-PAGE) [Portela 2006]
Thermal stability in Saccharomyces cerevisiae: cold-labile enzyme [Aust 1975, Baysdorfer 1984]; fructose 1,6-diphosphate enhances rate of inactivation, 25% glycerol and/or KCl and MgCl2 protect [Aust 1975]
Storage in Saccharomyces cerevisiae: 2-4°C, in 90% saturated ammonium sulfate, at least 1 month [Aust 1975]
Cloning in Saccharomyces cerevisiae: gene CDC19 or HTG2, DNA and amino acid sequence determination and analysis, genotyping [Benjaphokee 2012]; expressed in Escherichia coli Rosetta gami2 (DE3) pLysS cells [Kim 2016]
Purification in Saccharomyces cerevisiae: partially purified enzyme preparations from various organisms: overview [Kayne 1973]; mutant enzyme T298C [Susan-Resiga 2004]; Sephadex G25 gel filtration, DEAE-cellulose column chromatography, phosphocellulose column chromatography, and ammonium sulfate precipitation [Portela 2006]; Ni-NTA resin column chromatography [Kim 2016]
Names used in Saccharomyces cerevisiae: YPK [Susan-Resiga 2003]; Pyk1 [Portela 2006, Kim 2016]; pyruvate kinase 1 [Portela 2006]; PYK [Gruening 2011]

References:
[Aust 1975] Aust, A.; Yun, S.L.; Suelter, C.H. Pyruvate kinase from yeast (Saccharomyces cerevisiae) (1975), Methods Enzymol., 42C, 176-182.
[Ibsen 1981] Ibsen, K.H.; Chiu, R.H.C.; Park, H.R.; Sanders, D.A.; Roy, S.; Garratt, K.N.; Mueller, M.K. Purification and properties of mouse pyruvate kinases K and M and of a modified K subunit (1981), Biochemistry, 20, 1497-1506.
[Baysdorfer 1984] Baysdorfer, C.; Bassham, J.A. Spinach pyruvate kinase isoforms. Partial purification and regulatory properties (1984), Plant Physiol., 74, 374-379.
[Kayne 1973] Kayne, F.J. Pyruvate kinase (1973), The Enzymes,3rd Ed. (Boyer,P. D. ,ed. ), 8, 353-382.
[Lin 1989a] Lin, M.; Turpin, D.H.; Plaxton, W.C. Pyruvate kinase isozymes from the green alga, Selenastrum minutum. I. Purification and physical and immunological characterization (1989), Arch. Biochem. Biophys., 269, 219-227.
[Lin 1989b] Lin, M.; Turpin, D.H.; Plaxton, W.C. Pyruvate kinase isozymes from the green alga, Selenastrum minutum. II. Kinetic and regulatory properties (1989), Arch. Biochem. Biophys., 269, 228-238.
[Knowles 1989] Knowles, V.L.; Dennis, D.T.; Plaxton, W.C. Purification of a novel pyruvate kinase from a green alga (1989), FEBS Lett., 259, 130-132.
[Ambasht 2002] Ambasht, P.K.; Kayastha, A.M. Plant pyruvate kinase (2002), Biol. Plant., 45, 1-10.
[Susan-Resiga 2003] Susan-Resiga, D.; Nowak, T. The Proton Transfer Step Catalyzed by Yeast Pyruvate Kinase (2003), J. Biol. Chem., 278, 12660-12671.
[Boles 1997] Boles, E.; Schulte, F.; Miosga, T.; Freidel, K.; Schluter, E.; Zimmermann, F.K.; Hollenberg, C.P.; Heinisch, J.J. Characterization of a glucose-repressed pyruvate kinase (Pyk2p) in Saccharomyces cerevisiae that is catalytically insensitive to fructose-1,6-bisphosphate (1997), J. Bacteriol., 179, 2987-2993.
[Susan-Resiga 2004] Susan-Resiga, D.; Nowak, T. Proton donor in yeast pyruvate kinase: chemical and kinetic properties of the active site Thr 298 to Cys mutant (2004), Biochemistry, 43, 15230-15245.
[Portela 2006] Portela, P.; Moreno, S.; Rossi, S. Characterization of yeast pyruvate kinase 1 as a protein kinase A substrate, and specificity of the phosphorylation site sequence in the whole protein (2006), Biochem. J., 396, 117-126.
[Hoshino 2007] Hoshino, A.; Hirst, J.A.; Fujii, H. Regulation of cell proliferation by interleukin-3-induced nuclear translocation of pyruvate kinase (2007), J. Biol. Chem., 282, 17706-17711.
[Min-Oo 2007] Min-Oo, G.; Tam, M.; Stevenson, M.M.; Gros, P. Pyruvate kinase deficiency: correlation between enzyme activity, extent of hemolytic anemia and protection against malaria in independent mouse mutants (2007), Blood Cells Mol. Dis., 39, 63-69.
[Derks 2008] Derks, T.G.; van Dijk, T.H.; Grefhorst, A.; Rake, J.; Smit, G.P.; Kuipers, F.; Reijngoud, D. Inhibition of mitochondrial fatty acid oxidation in vivo only slightly suppresses gluconeogenesis but enhances clearance of glucose in mice (2008), Hepatology, 47, 1032-1042.
[Mazurek 2008] Mazurek, S.; Drexler, H.C.; Troppmair, J.; Eigenbrodt, E.; Rapp, U.R. Regulation of pyruvate kinase type M2 by A-Raf: a possible glycolytic stop or go mechanism (2008), Anticancer Res., 27, 3963-3971.
[Zhang 2010] Zhang, Z.; Liu, Q.; Che, Y.; Yuan, X.; Dai, L.; Zeng, B.; Jiao, G.; Zhang, Y.; Wu, X.; Yu, Y.; Zhang, Y.; Yang, R. Antigen presentation by dendritic cells in tumors is disrupted by altered metabolism that involves pyruvate kinase M2 and its interaction with SOCS3 (2010), Cancer Res., 70, 89-98.
[Spoden 2009a] Spoden, G.A.; Rostek, U.; Lechner, S.; Mitterberger, M.; Mazurek, S.; Zwerschke, W. Pyruvate kinase isoenzyme M2 is a glycolytic sensor differentially regulating cell proliferation, cell size and apoptotic cell death dependent on glucose supply (2009), Exp. Cell Res., 315, 2765-2774.
[Oka 2008] Oka, H.; Tabara, A.; Fujisawa, K.; Jinnai, M.; Nakajima, R.; Arai, S.; Ishihara, C.; Tsuji, M. Babesia rodhaini: the protective effect of pyruvate kinase deficiency in mice (2008), Exp. Parasitol., 120, 290-294.
[Lee 2008b] Lee, J.; Kim, H.K.; Han, Y.M.; Kim, J. Pyruvate kinase isozyme type M2 (PKM2) interacts and cooperates with Oct-4 in regulating transcription (2008), Int. J. Biochem. Cell Biol., 40, 1043-1054.
[David 2010] David, C.J.; Chen, M.; Assanah, M.; Canoll, P.; Manley, J.L. HnRNP proteins controlled by c-Myc deregulate pyruvate kinase mRNA splicing in cancer (2010), Nature, 463, 364-368.
[Mazurek 2012] Mazurek, S. Pyruvate kinase M2: A key enzyme of the tumor metabolome and its medical relevance (2012), Biomed. Res., 23, 133-142.
[Gruening 2011] Gruening, N.M.; Rinnerthaler, M.; Bluemlein, K.; Muelleder, M.; Wamelink, M.M.; Lehrach, H.; Jakobs, C.; Breitenbach, M.; Ralser, M. Pyruvate kinase triggers a metabolic feedback loop that controls redox metabolism in respiring cells (2011), Cell Metab., 14, 415-427.
[Benjaphokee 2012] Benjaphokee, S.; Koedrith, P.; Auesukaree, C.; Asvarak, T.; Sugiyama, M.; Kaneko, Y.; Boonchird, C.; Harashima, S. CDC19 encoding pyruvate kinase is important for high-temperature tolerance in Saccharomyces cerevisiae (2012), New Biotechnol., 29, 166-176.
[Kim 2016] Kim, S.; Bae, S.J.; Hahn, J.S. Redirection of pyruvate flux toward desired metabolic pathways through substrate channeling between pyruvate kinase and pyruvate-converting enzymes in Saccharomyces cerevisiae (2016), Sci. Rep., 6, 24145.
[Gehrig 2017] Gehrig, S.; Macpherson, J.A.; Driscoll, P.C.; Symon, A.; Martin, S.R.; MacRae, J.I.; Kleinjung, J.; Fraternali, F.; Anastasiou, D. An engineered photoswitchable mammalian pyruvate kinase (2017), FEBS J., 284, 2955-2980 .